Ppp1r15a: innate immunity interactions
Curated in InnateDB. Organism: Mus musculus.

- Complex of 4 interactors (physical association). coimmunoprecipitation, macrophage, ascites, PMID 18362886
- Tal1 interacts with Ppp1r15a (physical association; Ppp1r15a dna). chromatin immunoprecipitation assay, hematopoietic progenitor cell, hematopoietic cell line, PMID 19346495
- Tsc2 interacts with Ppp1r15a (physical association). coimmunoprecipitation, embryonic fibroblast cell line, PMID 17273797